Curated chemical-gene interactions, Comparative Toxicogenomics Database
Organism: Rattus norvegicus

Effects on cell and tissue processes:
- [laquinimod analog affects retinoid metabolic process] which results in decreased abundance of the compound, in Liver (PMID 28433708)
- [laquinimod analog affects retinoid metabolic process] which results in decreased abundance of the compound, in Serum (PMID 28433708)
- [PCB 180 results in increased retinoid metabolic process] which results in decreased abundance of the compound, in Liver (PMID 33992733)
- [tasquinimod analog affects retinoid metabolic process] which results in decreased abundance of the compound, in Liver (PMID 28433708)
- [tasquinimod analog affects retinoid metabolic process] which results in decreased abundance of the compound, in Serum (PMID 28433708)

Compound: 9-cis-4-oxo-13,14-dihydro-retinoic acid (MeSH C464754)
